RFT1 (SGD:S000000116)
Organism: Saccharomyces cerevisiae S288C
Type: Gene Ontology causal activity model

Annotated activities:
- RFT1 has glycolipid floppase activity; part of glycolipid translocation [direct assay, genetic interaction: PMID 38886340]
- RFT1 acts in glycolipid translocation [genetic interaction: PMID 11807558]
Other statements:
- RFT1 (located in endoplasmic reticulum membrane) [mutant phenotype: PMID 11807558]
- RFT1 (located in endoplasmic reticulum) [high throughput direct assay: PMID 26928762]